XylR regulon
Mesorhizobium loti MAFF303099, RegPrecise 3

Biological process: Xylose utilization
Effector: Xylose
Regulator family: ROK
Regulator locus tag: mlr3714
Regulog: XylR - Rhizobiales
Regulator type: Transcription factor
Regulation mode: repressor
Size: 5 genes in 3 operons
Method: comparative genomics reconstruction; positions are relative to the first gene's start codon

Regulated operons:
- xylB. Site: ATTTTTTCGAGACCCGAAAAAAA at -44 (score 5.9). Genes: xylB (mlr5033): Xylulose kinase (EC 2.7.1.17).
- xylR. Sites: ATTTTTTCGAGCCTCGAAAAAAC at -209 (score 5.6); TTTTTTTCGAGCCTCGGAATAAA at -125 (score 6). Genes: xylR (mlr3714): Xylose repressor XylR, ROK family.
- xylF-xylH-xylG. Sites: TTTATTCCGAGGCTCGAAAAAAA at -171 (score 6); GTTTTTTCGAGGCTCGAAAAAAT at -87 (score 5.6). Genes: xylF (mll3713): Xylose ABC transporter, periplasmic xylose-binding protein XylF; xylH (mll3711): Xylose ABC transporter, permease protein XylH; xylG (mll3710): Xylose ABC transporter, ATP-binding protein XylG.
